SNR190 (SGD:S000006509)
Organism: Saccharomyces cerevisiae S288C
Type: Gene Ontology causal activity model

Other statements:
- SNR190 (part of box C/D methylation guide snoRNP complex) [PMID 10094313]